IQCC
Organism: Homo sapiens
Identifier: Q4KMZ1
Protein name: IQ domain-containing protein C

Regulation collected from pathway and interaction resources:
1. Binding partners, no direction known: CCHCR1 [HINT, HuRI; PMID 33961781]

Intercellular roles and location: intracellular